SLM5 (SGD:S000000618)
GO-CAM causal activity model. Organism: Saccharomyces cerevisiae S288C.

Annotated activities:
- SLM5 has asparagine-tRNA ligase activity [direct assay: PMID 9030748]
- SLM5 has no recorded biological process [no data found: GO_REF:0000015]
Other statements:
- SLM5 (located in mitochondrion) [high throughput direct assay: PMID 14576278]
- SLM5 (located in mitochondrion) [high throughput direct assay: PMID 16823961]
- SLM5 (located in mitochondrion) [high throughput direct assay: PMID 24769239]
- SLM5 (located in mitochondrion) [mutant phenotype: PMID 9030748]